Type: synthetic organic

Targets:
1. poly(ADP-ribose) polymerase 1 [PARP1] (inhibitor, inhibition; pIC50 7.1; human)
2. poly(ADP-ribose) polymerase 2 [PARP2] (inhibitor, inhibition; pIC50 7.4; human)
3. tankyrase [TNKS] (inhibitor, inhibition; pIC50 8.2; human)
4. tankyrase 2 [TNKS2] (inhibitor, inhibition, selective; pIC50 9.5; human)

Ligand: compound 5 [Tomassi et al., 2020]